Drug: Liatermin (USAN/INN)
KEGG drug D04727

Properties
  Formula: C1290H2210N420O394S18
  Exact mass: 30466.0780
  Mol weight: 30485.16
  Type: Peptide
  Sequence: MSPDKQMAVL PRRERNRQAA AANPENSRGK GRRGQRGKNR GCVLTAIHLN VTDLGLGYET KEELIFRYCS GSCDAAETTY DKILKNLSRN RRLVSDKVGQ ACCRPIAFDD DLSFLDDNLV YHILRKHSAK RCGCI (Disulfide bridge: 42-103, 69-132, 73-134)

Efficacy
  Antiparkinsonian, Dopaminergic neuronal process growth promotor

Comment
  Treatment of Parkinson's disease

Cross-references
  CAS: 188630-14-0
  PubChem: 47206550
